nvd-Xl (Cholesterol 7-desaturase nvd, F7J184), Xenopus laevis

Lipid metabolism enzyme curated in SwissLipids (SLP:000000091). Curated reactions: 1.

1. 1 O2 + 1 H+ + 1 cholesterol + 1 NADPH => 1 cholesta-5,7-dien-3beta-ol + 1 NADP+ + 2 H2O (RHEA:45025)